BRD8 (Homo sapiens): relations recorded in Comparative Toxicogenomics Database
Pathway Commons computed the links between genes from records about chemicals. Many just mean that two genes share a chemical or a treatment in the cited papers.

BRD8 has its expression controlled by PIK3CA [PMID 20453058].
BRD8 has its state changed by ADIPOQ [PMID 19081562, 29389661, 32088792]; AKR1C3 [PMID 19010312, 20036328, 29389661, 32088792]; AQP7 [PMID 11972053, 32406909]; AQP9 [PMID 11972053, 19341753, 32406909]; AS3MT [PMID 28537708, 32406909]; BMP15 [PMID 22366471, 29389661, 32088792]; BMP2 [PMID 23313114, 29389661, 32088792]; CGA [PMID 19501113, 20378682, 22451503, 29389661, 32088792]; CGB3 [PMID 8263139, 18191855, 19368227, 20130263, 22429990, 22461451 and 3 more]; CGB5 [PMID 8263139, 18191855, 19368227, 20130263, 22429990, 22461451 and 3 more]; CGB8 [PMID 8263139, 18191855, 19368227, 20130263, 22429990, 22461451 and 3 more]; COMT [PMID 15288375, 29389661, 32088792]; CTSL [PMID 23968587, 32406909]; CYP19A1 [PMID 9435150, 16024248, 16030167, 16054388, 16569475, 21259292 and 5 more]; CYP1A1 [PMID 29389661, 31374317, 32088792]; CYP2C19 [PMID 9714305, 29389661, 32088792]; ESR1 [PMID 16061840, 29389661, 32088792]; ESRRA [PMID 20351196, 29389661, 32088792]; FGF8 [PMID 29389661, 32088792]; FGF9 [PMID 22798350, 29389661, 32088792]; FSHB [PMID 8263139, 17028438, 18535249, 19081562, 19501113, 22067323 and 13 more]; GDF9 [PMID 22366471, 29389661, 32088792]; GSTO1 [PMID 16930657, 32406909]; HSD17B1 [PMID 16054388, 18855374, 29389661, 32088792]; HSD17B12 [PMID 16166196, 17280614, 17641292, 29389661, 32088792].
BRD8 has its state changed by HSD17B2 [PMID 16054388, 29389661, 32088792]; HSD17B4 [PMID 16054388, 29389661, 32088792]; HSD17B7 [PMID 16054388, 29389661, 32088792]; IGF1 [PMID 17656051, 19081562, 21239528, 21315524, 22798350, 23152920 and 3 more]; IGF2 [PMID 24055520, 29389661, 32088792]; LHB [PMID 8263139, 19394185, 23433069, 29389661, 32088792]; NAMPT [PMID 23315983, 29389661, 32088792]; PNP [PMID 12928150, 19248796, 32406909]; PRL [PMID 2943108, 12650681, 29389661, 32088792]; SLCO1B1 [PMID 16479312, 32406909]; SULT1E1 [PMID 29389661, 32088792]; TGFB1 [PMID 18635743, 29389661, 32088792]; TNF [PMID 16030167, 29389661, 32088792].
BRD8 is affected by 17beta-estradiol [PMID 29389661, 31614463, 32088792]; 17beta-hydroxy-17-methylestra-4,9,11-trien-3-one [PMID 28751236]; Arsenic [PMID 25304211]; FR900359 [PMID 37730182]; N,N,N',N'-tetrakis(2-pyridylmethyl)ethylenediamine [PMID 12756304]; Zinc deficiency [PMID 18356318]; acrolein [PMID 32699268]; aflatoxin B1 [PMID 30157460]; all-trans-retinoic acid [PMID 33167477]; alpha-pinene [PMID 32699268]; arsenite(3-) [PMID 32406909]; bisphenol A [PMID 28751236]; cadmium atom [PMID 35301059]; caffeine [PMID 35688186]; carbamazepine [PMID 25979313]; cyproterone acetate [PMID 28751236]; ethyl methanesulfonate [PMID 23649840]; formaldehyde [PMID 20655997, 23649840]; hydralazine [PMID 17183730]; hydrogen peroxide [PMID 20044591]; ivermectin [PMID 32959892]; leflunomide [PMID 28988120]; menadione [PMID 20044591]; methyl methanesulfonate [PMID 23649840]; nickel atom [PMID 23195993].
BRD8 is affected by ozone [PMID 32699268]; paracetamol [PMID 25704631]; valproic acid [PMID 17183730, 19136453, 23179753, 28001369, 29154799]; volatile organic compound [PMID 32699268]; zinc sulfate [PMID 12756304].
BRD8 is in a complex with AR; ESR1; G3BP1.